Beludavimab (USAN)
KEGG drug D12302

## Properties
* Formula: C6498H10094N1744O2039S40
* Exact mass: 146462.8607
* Mol weight: 146552.81
* Type: Peptide Monoclonal antibody
* Sequence: (Heavy chain) QVQLVQSGAE VKKPGASVKV SCKASGYPFT SYGISWVRQA PGQGLEWMGW ISTYQGNTNY AQKFQGRVTM TTDTSTTTGY MELRRLRSDD TAVYYCARDY TRGAWFGESL IGGFDNWGQG TLVTVSSAST KGPSVFPLAP SSKSTSGGTA ALGCLVKDYF PEPVTVSWNS GALTSGVHTF PAVLQSSGLY SLSSVVTVPS SSLGTQTYIC NVNHKPSNTK VDKKVEPKSC DKTHTCPPCP APELLAGPSV FLFPPKPKDT LMISRTPEVT CVVVDVSHED PEVKFNWYVD GVEVHNAKTK PREEQYNSTY RVVSVLTVLH QDWLNGKEYK CKVSNKALPL PEEKTISKAK GQPREPQVYT LPPSRDELTK NQVSLTCLVK GFYPSDIAVE WESNGQPENN YKTTPPVLDS DGSFFLYSKL TVDKSRWQQG NVFSCSVLHE ALHSHYTQKS LSLSPGK (Light chain) EIVLTQSPGT LSLSPGERAT LSCRASQTVS STSLAWYQQK PGQAPRLLIY GASSRATGIP DRFSGSGSGT DFTLTISRLE PEDFAVYYCQ QHDTSLTFGG GTKVEIKRTV AAPSVFIFPP SDEQLKSGTA SVVCLLNNFY PREAKVQWKV DNALQSGNSQ ESVTEQDSKD STYSLSSTLT LSKADYEKHK VYACEVTHQG LSSPVTKSFN RGEC (Disulfide bridge: H22-H96, H154-H210, H230-L214, H236-H'236, H239-H'239, H271-H331, H377-H435, H'22-H'96, H'154-H'210, H'230-L'214, H'271-H'331, H'377-H'435, L23-L89, L134-L194, L'23-L'89, L'134-L'194)

## Efficacy
* Antiviral

## Targets
* SARS-CoV-2 spike glycoprotein

## Pathways of the targets
* Viral genome structure (ko03230)
* Coronavirus disease (ko05171)

## Class
* Antiviral
* DG03174  Anti-SARS-CoV-2 agent

## Classification
* Drug groups > Antiviral > DG03174  Anti-SARS-CoV-2 agent
* Antimicrobials > Antivirals > Entry, fusion or uncoating inhibitor > Coronavirus spike protein

## Comment
* Treatment of SARS-CoV-2 infection

## Cross-references
* CAS: 2423016-74-2
* PubChem: 497620715
